trans, trans-farnesyl diphosphate biosynthesis
Source: HumanCyc, through Pathway Commons. Organism: Homo sapiens.
Genes (2): FDPS, GGPS1
Small molecules (4): 2-trans,6-trans-farnesyl diphosphate(3-); geranyl diphosphate(3-); isopentenyl diphosphate(3-); prenyl diphosphate(3-)
The pairs below are inferred automatically from reactions and complexes. Any citations are for those, not for the pair itself.

Relations between its molecules:
FDPS catalyses a step that precedes the step catalysed by GGPS1 [PMID 7295734, 9741684, 10026212, 16684881, 16698791, 33246356].
GGPS1 catalyses a step that precedes the step catalysed by FDPS [PMID 7295734, 9741684, 10026212, 16684881, 16698791, 33246356].
isopentenyl diphosphate(3-) is consumed under control of FDPS [PMID 7295734, 8188698, 9741684, 10026212, 16684881, 33246356]; GGPS1 [PMID 9741684, 10026212, 16684881, 16698791, 17477828, 17477829 and 1 more].
Each of prenyl diphosphate(3-), geranyl diphosphate(3-) is consumed under control of FDPS [PMID 7295734, 8188698]; GGPS1 [PMID 16698791, 17477828, 17477829].
isopentenyl diphosphate(3-) is used to produce 2-trans,6-trans-farnesyl diphosphate(3-) [PMID 8188698, 9741684, 10026212, 16684881, 17477828, 17477829]; geranyl diphosphate(3-) [PMID 8188698, 17477828, 17477829].
prenyl diphosphate(3-) is used to produce geranyl diphosphate(3-) [PMID 8188698, 17477828, 17477829].
geranyl diphosphate(3-) is used to produce 2-trans,6-trans-farnesyl diphosphate(3-) [PMID 8188698, 17477828, 17477829].
FDPS controls production of 2-trans,6-trans-farnesyl diphosphate(3-) [PMID 7295734, 8188698, 9741684, 10026212, 16684881]; geranyl diphosphate(3-) [PMID 7295734, 8188698].
GGPS1 controls production of 2-trans,6-trans-farnesyl diphosphate(3-) [PMID 9741684, 10026212, 16684881, 16698791, 17477828, 17477829]; geranyl diphosphate(3-) [PMID 16698791, 17477828, 17477829].
isopentenyl diphosphate(3-) reacts with geranyl diphosphate(3-), prenyl diphosphate(3-) [PMID 8188698, 17477828, 17477829].